A lipid-related gene of Arabidopsis thaliana (LIPID MAPS Proteome Database).

EC Number: 3.1.1.-
Similarity: Belongs to the 'GDSL' lipolytic enzyme family. {ECO:0000305}.
Subcellular Location: Secreted {ECO:0000305}.
BioCyc pathways: triacylglycerol degradation
GO function: lipase activity (IEA)
GO process: lipid catabolic process (IEA)
GO component: extracellular region (IEA)
Domains: Lipase, GDSL; Lipase, GDSL, active site

Together, these records describe AT1G58725, GDSL-like lipase/acylhydrolase domain-containing protein (Arabidopsis thaliana).